Rpl17: innate immunity interactions
Curated in InnateDB. Organism: Mus musculus.

- Eed interacts with Rpl17 (physical association). coimmunoprecipitation, stem cell, embryo, PMID 24457600; affinity chromatography technology, PMID 24457600